Organism: Homo sapiens
Category: Metabolic

Summary:
Metabolites of Alcaftadine are predicted with biotransformer.

Proteins:
Cytochrome P450 3A4 (CYP3A4, P08684)

Compounds and other labels in the diagram:
Alcaftadine; Liver

References:
PMID 35536252

Pathway: Alcaftadine Predicted Metabolism Pathway new (PW175963)